ACT-CREB complex

Organism: Homo sapiens

Subunits
Cyclic AMP-responsive element-binding protein 1 (CREB1, UniProt P16220). This protein binds the cAMP response element (CRE), a sequence present in many viral and cellular promoters. CREB stimulates transcription on binding to the CRE. Transcription activation is enhanced by the TORC coactivators which act independently of Ser-133 phosphorylation. Implicated in synchronization of circadian rhythmicity
Four and a half LIM domains protein 5 (FHL5, UniProt Q5TD97). May be involved in the regulation of spermatogenesis. Stimulates CREM transcriptional activity in a phosphorylation-independent manner.